Text mining of the figure suggests these Homo sapiens genes: EGFR, MTOR, STAT3

Caption: EGFR downstream signaling pathway
Paper: The advance of the third‑generation EGFR‑TKI in the treatment of non‑small cell lung cancer (Review). Zhinan Cheng, et al. Oncol Rep. 2024 Jan;51(1). PMC10739988, F2
Pathway figure: Advance of the third‑generation EGFR‑TKI in the treatment of non‑small cell lung cancer (Review)
